EC 1.14.13.84, 4-hydroxyacetophenone monooxygenase (SABIO-RK enzyme)
Other names: (4-hydroxyphenyl)ethan-1-one,NADPH:oxygen oxidoreductase (ester-forming); HAPMO
Class: Oxidoreductases > Acting on paired donors with incorporation of molecular oxygen > With NADH or NADPH as one donor, and incorporation of one atom of oxygen

Reactions measured:
- H+ + NADPH + O2 + 4'-Hydroxyacetophenone <-> H2O + NADP+ + 4-Hydroxyphenylacetate
- H+ + NADPH + O2 + 4-Hydroxypropiophenone <-> H2O + NADP+ + (4-Hydroxyphenyl)propionate
- H+ + NADPH + O2 + 4-Aminoacetophenone <-> H2O + NADP+ + (4-Aminophenyl)acetate
- H+ + NADPH + O2 + 2-Hydroxyacetophenone <-> H2O + NADP+ + 2-Hydroxyphenylacetate
- H+ + NADPH + O2 + 3-Hydroxyacetophenone <-> H2O + NADP+ + 3-Hydroxyphenylacetate
- H+ + NADPH + O2 + Benzaldehyde <-> H2O + NADP+ + Benzoate
- H+ + NADPH + O2 + Acetophenone <-> H2O + NADP+ + Phenylacetic acid
- H+ + NADPH + O2 + Propiophenone <-> H2O + NADP+ + Phenyl propionate
- H+ + NADPH + O2 + Butyrophenone <-> H2O + NADP+ + Phenyl butyrate
- H+ + NADPH + O2 + Isobutyrophenone <-> H2O + NADP+ + Phenyl isobutyrate
- H+ + NADPH + O2 + Methylphenyl sulfide <-> H2O + NADP+ + Methyl phenyl sulfoxide
- H+ + NADPH + O2 + 2-Acetylpyridine <-> Unknown + H2O + NADP+
- H+ + NADPH + O2 + 4-Acetylpyridine <-> Unknown + H2O + NADP+
- H+ + NADPH + O2 + 2-Acetylpyrrole <-> H2O + NADP+ + 1H-pyrrol-2-yl acetate
- H+ + NADPH + O2 + 2-Pyrrole carboxaldehyde <-> Unknown + H2O + NADP+
- H+ + NADPH + O2 + Acetylcyclohexane <-> Unknown + H2O + NADP+
- H+ + NADPH + O2 + Cyclohexane carboxaldehyde <-> Unknown + H2O + NADP+
- H+ + NADPH + O2 + Hydroxyacetone <-> Unknown + H2O + NADP+
- H+ + NADPH + O2 + 3-Chloro-2-butanone <-> Unknown + H2O + NADP+
- H+ + NADPH + O2 + 2,4-Pentanedione <-> Unknown + H2O + NADP+
- H+ + NADPH + O2 + Bicyclohept-2-en-6-one <-> Unknown + H2O + NADP+
- H+ + NADPH + O2 + 4-Methylacetophenone <-> H2O + NADP+ + Tolylacetate
- H+ + NADPH + O2 + 4-Methoxyacetophenone <-> H2O + NADP+ + 4-Methoxyphenyl acetate
- H+ + NADPH + O2 + 4-Fluoroacetophenone <-> H2O + NADP+ + 4-Fluorophenyl acetate
- H+ + NADPH + O2 + 4-Hydroxy-3-methylacetophenone <-> H2O + NADP+ + 4-Hydroxy-3-methylphenyl acetate
- H+ + NADPH + O2 + 4-Hydroxybenzaldehyde <-> Unknown + H2O + NADP+
- NADPH + O2 + Methyl 4-tolyl sulfide <-> H2O + NADP+ + Methyl 4-tolyl sulfoxide
- NAD+ + 1-(4'-Hydroxyphenyl)ethanol <-> NADH + H+ + 4'-Hydroxyacetophenone